Receptor: Pdgfrb
Organism: Mus musculus
Protein name: Platelet-derived growth factor receptor beta

Ligands in cell-cell communication lists:
- Pdgfb (Platelet-derived growth factor subunit B): listed by Baccin 2020, Cain 2020, CellChatDB v2, CellTalkDB, ConnectomeDB2025, Ding 2016, NicheNet v1, Skelly 2018, Yuzwa 2016; PDGF signalling; secreted signaling; inferred from the human pair; GrowthFactor; secreted ligand; curators' verdict: correct; PMID 15207812, 7543232, 11870082, 11903042
- Pdgfa (Platelet-derived growth factor subunit A): listed by Baccin 2020, Cain 2020, CellChatDB v2, CellTalkDB, LIANA mouse consensus, NicheNet v1, OmniPath ligrecextra, Skelly 2018; PDGF signalling; secreted signaling; stimulation; GrowthFactor; secreted ligand; curators' verdict: irrelevant; PMID 15207812, 7543232, 11870082, 7679113, 25737405
- Pdgfc (Platelet-derived growth factor C): listed by Baccin 2020, Cain 2020, CellTalkDB, ConnectomeDB2025, LIANA mouse consensus, NicheNet v1, OmniPath ligrecextra, Skelly 2018; inferred from the human pair; predicted; stimulation; GrowthFactor; secreted ligand; curators' verdict: correct; PMID 7543232, 11870082, 19795151, 11297552, 23331499, 32196115
- Pdgfd (Platelet-derived growth factor D): listed by Baccin 2020, Cain 2020, CellChatDB v2, CellTalkDB, ConnectomeDB2025, NicheNet v1, OmniPath ligrecextra, Skelly 2018; PDGF signalling; secreted signaling; stimulation; GrowthFactor; secreted ligand; curators' verdict: correct; PMID 15207812, 7543232, 11870082, 14514732, 15207811, 23331499, 21098708, 11331881, 28267575
- Mfge8 (Lactadherin): listed by Baccin 2020, Cain 2020, CellTalkDB, LIANA mouse consensus, OmniPath ligrecextra, Skelly 2018; ecm ligand; curators' verdict: incorrect; PMID 21868707
- Pdap1 (28 kDa heat- and acid-stable phosphoprotein): listed by Baccin 2020, Cain 2020, LIANA mouse consensus, OmniPath ligrecextra, Skelly 2018; secreted ligand; curators' verdict: incorrect; PMID 11331882, 16189514
- Copa (Coatomer subunit alpha): listed by NicheNet v1, Yuzwa 2016; predicted
- Vegfa (Vascular endothelial growth factor A, long form): listed by ConnectomeDB2025, NicheNet v1; inferred from the human pair; predicted; PMID 29180757
- A0A0R4IZW4: listed by OmniPath ligrecextra; stimulation; PMID 7679113, 16189514, 11903042, 11297552, 2850496, 15207811, 17981115, 15207812, 20577048, 30150707, 10806482, 11331882, 20534510, 28267575, 9739761
- B1AQ85: listed by OmniPath ligrecextra; PMID 16713569, 16189514
- B1AQ89: listed by OmniPath ligrecextra; PMID 16713569, 16189514
- B1AQ90: listed by OmniPath ligrecextra; PMID 16713569, 16189514
- Itgb1 (Integrin beta-1): listed by NicheNet v1; predicted
- Krtap4-7: listed by Baccin 2020; other ligand; curators' verdict: not expressed; PMID 16189514
- Lrig2 (Leucine-rich repeats and immunoglobulin-like domains protein 2): listed by ConnectomeDB2025; inferred from the human pair; PMID 30015847
- Pik3cb (Phosphatidylinositol 4,5-bisphosphate 3-kinase catalytic subunit beta isoform): listed by NicheNet v1; predicted
- Plekho2 (Pleckstrin homology domain-containing family O member 2): listed by NicheNet v1
- Ptprc (Receptor-type tyrosine-protein phosphatase C): listed by NicheNet v1; predicted
- Q9D732: listed by OmniPath ligrecextra; PMID 16713569, 16189514